Histidine metabolism in an organism that the file does not name
Subsystem of OptFlux repository model iAL1006, a genome-scale metabolic model of an organism that the file does not name. It holds 10 reactions and 9 genes.

- 5-phospho-alpha-D-ribose 1-diphosphate_C5H13O14P3 + ATP_C10H16N5O13P3 => 1-(5-phospho-D-ribosyl)-ATP_C15H25N5O20P4 + diphosphate_H4O7P2 in the cytosol. 1-(5-phospho-D-ribosyl)-ATP:diphosphate phospho-alpha-D-ribosyl-transferase (EC 2.4.2.17), no gene assigned.
- H2O_H2O + 1-(5-phospho-D-ribosyl)-ATP_C15H25N5O20P4 => phosphoribosyl-AMP_C15H23N5O14P2 + diphosphate_H4O7P2 in the cytosol. phosphoribosyl-ATP pyrophosphohydrolase (EC 3.6.1.31), encoded by Pc16g14140.
- H2O_H2O + phosphoribosyl-AMP_C15H23N5O14P2 => 1-(5-phospho-D-ribosyl)-5-[(5-phospho-D-ribosylamino)methylideneamino]imidazole-4-carboxamide_C15H25N5O15P2 in the cytosol. 1-(5-phospho-D-ribosyl)-AMP 1,6-hydrolase (EC 3.5.4.19), encoded by Pc16g14140.
- 1-(5-phospho-D-ribosyl)-5-[(5-phospho-D-ribosylamino)methylideneamino]imidazole-4-carboxamide_C15H25N5O15P2 => 5-[(5-phospho-1-deoxy-D-ribulos-1-ylamino)methylideneamino]-1-(5-phospho-D-ribosyl)imidazole-4-carboxamide_C15H25N5O15P2 in the cytosol. N-(5'-phospho-D-ribosylformimino)-5-amino-1-(5''-phospho-D-ribosyl)-4-imidazolecarboxamide ketol-isomerase (EC 5.3.1.16), encoded by Pc12g06840.
- 5-[(5-phospho-1-deoxy-D-ribulos-1-ylamino)methylideneamino]-1-(5-phospho-D-ribosyl)imidazole-4-carboxamide_C15H25N5O15P2 + L-glutamine_C5H10N2O3 => D-erythro-1-(imidazol-4-yl)glycerol 3-phosphate_C6H11N2O6P + 5-amino-1-(5-phospho-D-ribosyl)imidazole-4-carboxamide_C9H15N4O8P + L-glutamate_C5H9NO4 in the cytosol. glutamine amidotransferase cyclase (EC 2.4.2.-), encoded by Pc21g11360.
- D-erythro-1-(imidazol-4-yl)glycerol 3-phosphate_C6H11N2O6P => H2O_H2O + 3-(imidazol-4-yl)-2-oxopropyl phosphate_C6H9N2O5P in the cytosol. D-erythro-1-(Imidazol-4-yl)glycerol 3-phosphate hydro-lyase (EC 4.2.1.19), encoded by Pc20g11690.
- H2O_H2O + L-histidinol_C6H11N3O + 2 NAD(+)_C21H27N7O14P2 => 2 NADH_C21H29N7O14P2 + L-histidine_C6H9N3O2 in the cytosol. L-histidinol:NAD+ oxidoreductase (EC 1.1.1.23), encoded by Pc16g14140.
- L-histidine_C6H9N3O2 + S-adenosyl-L-methionine_C15H22N6O5S => S-adenosyl-L-homocysteine_C14H20N6O5S + N(pi)-methyl-L-histidine_C7H11N3O2 in the cytosol. S-adenosyl-L-methionine:L-histidine N-methyltransferase (EC 2.1.1.-), encoded by (Pc13g02720 or Pc13g09980) or Pc21g07220.
- H2O_H2O + L-histidinol phosphate_C6H12N3O4P => phosphate_H3O4P + L-histidinol_C6H11N3O in the cytosol. L-histidinol-phosphate phosphohydrolase (EC 3.1.3.15), encoded by Pc13g06120.
- L-glutamate_C5H9NO4 + 3-(imidazol-4-yl)-2-oxopropyl phosphate_C6H9N2O5P => 2-oxoglutarate_C5H6O5 + L-histidinol phosphate_C6H12N3O4P in the cytosol. 5-amino-2-oxopentanoate:2-oxoglutarate aminotransferase (EC 2.6.1.9), encoded by Pc16g12660.